Organism: Homo sapiens
Source: TRRUST v2
Content: regulatory links found by sentence-based text mining and checked by hand

Activated targets (1):
- OCLN (occludin): PMID 17028039

Repressed targets (6):
- GATA6 (GATA binding protein 6): PMID 16199874
- PROX1 (prospero homeobox 1): PMID 22719258
- KDR (kinase insert domain receptor): PMID 16782059, 17028039, 18694572
- GATA4 (GATA binding protein 4): PMID 16199874
- ACTA2 (actin alpha 2, smooth muscle): PMID 18239137
- BMP2 (bone morphogenetic protein 2): PMID 21945409

Transcription factor: HEY1 (hes related family bHLH transcription factor with YRPW motif 1)
